Target: NAA80
Organism: Homo sapiens
Identifier: Q93015
Protein name: N-alpha-acetyltransferase 80

Regulation collected from pathway and interaction resources:
1. Binding partners, no direction known: EMG1 [HPRD, SPIKE; PMID 16169070, 17145710]

Intercellular roles and location: intracellular